Organism: Parasynechococcus marenigrum (strain WH8102)

Member: Glutamyl-tRNA reductase, gene hemA (SYNW1117), UniProt Q7U769, EC 1.2.1.70
  (S)-4-amino-5-oxopentanoate + tRNA(Glu) + NADP(+) = L-glutamyl-tRNA(Glu) + NADPH + H(+) [RHEA:12344]
  Evidence for the pathway: by sequence model
Member: Porphobilinogen deaminase, gene hemC (SYNW1785), UniProt Q7U5C2, EC 2.5.1.61
  4 porphobilinogen + H2O = hydroxymethylbilane + 4 NH4(+) [RHEA:13185]
  Cofactors: dipyrromethane
  Function: Tetrapolymerization of the monopyrrole PBG into the hydroxymethylbilane pre-uroporphyrinogen in several discrete steps.
  Evidence for the pathway: by sequence model
Member: Glutamate-1-semialdehyde 2,1-aminomutase, gene hemL (SYNW1809), UniProt Q7U598, EC 5.4.3.8
  (S)-4-amino-5-oxopentanoate = 5-aminolevulinate [RHEA:14265]
  Cofactors: pyridoxal 5'-phosphate
  Location: Cytoplasm
  Evidence for the pathway: by sequence model

Pathway: chlorophyll biosynthesis (porphyrin-containing compound metabolism) in Parasynechococcus marenigrum (strain WH8102).
